Organism: Mycobacterium sp. (strain MCS)

Sub-pathway: CO(2) and NH(3) from urea (urease route)
Step 1 of 1: Urease subunit gamma, gene ureA (Mmcs_2807), UniProt Q1B870, EC 3.5.1.5
  urea + 2 H2O + H(+) = hydrogencarbonate + 2 NH4(+) [RHEA:20557]
  Location: Cytoplasm
  Evidence for the pathway: by sequence model
Step 1 of 1: Urease subunit beta, gene ureB (Mmcs_2806), UniProt Q1B871, EC 3.5.1.5
  urea + 2 H2O + H(+) = hydrogencarbonate + 2 NH4(+) [RHEA:20557]
  Location: Cytoplasm
  Evidence for the pathway: by sequence model
Step 1 of 1: Urease subunit alpha, gene ureC (Mmcs_2805), UniProt Q1B872, EC 3.5.1.5
  urea + 2 H2O + H(+) = hydrogencarbonate + 2 NH4(+) [RHEA:20557]
  Cofactors: Ni cation
  Location: Cytoplasm
  Evidence for the pathway: by sequence model

Pathway: urea degradation (nitrogen metabolism) in Mycobacterium sp. (strain MCS).
